curacin intermediate-[CurM pks] (cpd48576) in ModelSEED biochemistry

formula C38H61N4O11PR2S2, charge 0; SMILES *[NH2+][C@@H](COP(=O)([O-])OCC(C)(C)[C@@H](O)C(=O)NCCC(=O)NCCSC(=O)CC(O)CC(CC/C(C)=C/C=C/CC/C=C\[C@@H]1CSC([C@@H]2C[C@@H]2C)=N1)OC)C(*)=O

MetaCyc Acyl-CurM

Formed in:
- NADPH + 2 H+ + Malonyl-CoA + curacin intermediate-[CurL pks] + a holo acp domain within [CurM pks] <=> NADP + CoA + CO2 + curacin intermediate-[CurM pks] + a holo acp domain within [CurL pks] (rxn58090)
Consumed in:
- 3-phosphoadenylylsulfate + curacin intermediate-[CurM pks] <=> Adenosine 3-5-bisphosphate + H+ + sulfated curacin intermediate-[CurM pks] (rxn57756)